Curated chemical-gene interactions, Comparative Toxicogenomics Database
Organism: organism not stated

The compound results in decreased activity of protein:
- ACHE (PMID 35649461)

Compound: ergosta-4,6,8(14),22-tetraen-3-one (MeSH C015860)
